MNXR196663: RXN-12299.c

Reaction: (E)-hex-2-en-1-ol + NADP(+) = (E)-hex-2-enal + H(+) + NADPH
Mass and charge balanced.
EC numbers: 1.1.1.-; 1.1.1.2 (alcohol dehydrogenase (NADP(+)))

The same reaction in each source database:
- MetaCyc RXN-12299: (E)-2-hexenol + NADP+ <=> (E)-2-hexenal + NADPH + H+
- Rhea 58424: (E)-hex-2-en-1-ol + NADP(+) = (E)-hex-2-enal + NADPH + H(+)
- ModelSEED rxn19094 (RXN-12299.c): NADPH + H+ + Leaf aldehyde = NADP + trans-2-hexenol
- ModelSEED rxn22760 (RXN-12299.d): NADPH + H+ + Leaf aldehyde = NADP + trans-2-hexenol
